1-deoxy-D-xylulose-5-phosphate synthase (gene DXS, UniProt Q6G4D1, HMDBP13185); also called 1-deoxyxylulose-5-phosphate synthase, DXP synthase, DXPS

Organism: Bartonella henselae str. Houston-1
EC: 2.2.1.7
Specific function: Catalyzes the acyloin condensation reaction between C atoms 2 and 3 of pyruvate and glyceraldehyde 3-phosphate to yield 1-deoxy-D-xylulose-5-phosphate (DXP).
Domains: Transket_pyr (PF02779), Transketolase_C (PF02780), DXP_synthase_N (PF13292)

Pathways
1-deoxy-D-xylulose 5-phosphate biosynthesis; Biosynthesis of secondary metabolites (map01110); Terpenoid backbone biosynthesis (map00900); Thiamine metabolism (map00730)

Gene Ontology
Biological process: terpenoid biosynthetic process; thiamine biosynthetic process; 1-deoxy-D-xylulose 5-phosphate biosynthetic process
Molecular function: magnesium ion binding; thiamine pyrophosphate binding; 1-deoxy-D-xylulose-5-phosphate synthase activity

References
PMID 15210978